beta-D-Man-(1->4)-alpha-L-Rha-(1->3)-alpha-D-Gal-diphospho-di-trans,octa-cis-undecaprenol (cpd39312) in ModelSEED biochemistry

formula C73H120O21P2, charge -2; SMILES CC(C)=CCC/C(C)=C/CC/C(C)=C/CC/C(C)=C\CC/C(C)=C\CC/C(C)=C\CC/C(C)=C\CC/C(C)=C\CC/C(C)=C\CC/C(C)=C\CC/C(C)=C\COP(=O)([O-])OP(=O)([O-])O[C@H]1O[C@H](CO)[C@H](O)[C@H](O[C@@H]2O[C@@H](C)[C@H](O[C@@H]3O[C@H](CO)[C@@H](O)[C@H](O)[C@@H]3O)[C@@H](O)[C@H]2O)[C@H]1O; InChIKey PWFHKWYTYWTQSK-WLNJILEOSA-L

Synonyms: beta-D-Man-(1->4)-alpha-L-Rha-(1->3)-alpha-D-Gal-PP-Und; beta-D-Man--(1->4)-alpha-L-Rha-(1->3)-alpha-D-Gal-PP-Und; beta-D-mannopyranosyl-(1->4)-alpha-L-rhamnopyranosyl-(1->3)-alpha-D-galactopyranosyl-diphosphoundecaprenol

MetaCyc CPD-23737; ChEBI 167469

Formed in:
- GDP-mannose + alpha-L-Rhamnosyl-(1->3)-alpha-D-galactosyl-diphosphoundecaprenol <=> GDP + H+ + beta-D-Man-(1->4)-alpha-L-Rha-(1->3)-alpha-D-Gal-diphospho-di-trans,octa-cis-undecaprenol (rxn56207)
- H+ [outside] + beta-D-Man-(1->4)-alpha-L-Rha-(1->3)-alpha-D-Gal-diphospho-di-trans,octa-cis-undecaprenol [inside] <=> H+ [inside] + beta-D-Man-(1->4)-alpha-L-Rha-(1->3)-alpha-D-Gal-diphospho-di-trans,octa-cis-undecaprenol [outside] (rxn59316)
Consumed in:
- 2 beta-D-Man-(1->4)-alpha-L-Rha-(1->3)-alpha-D-Gal-diphospho-di-trans,octa-cis-undecaprenol <=> H+ + Bactoprenyl diphosphate + Salmonella enterica serotype O:3,10 O antigen (rxn58941)
- CDPtyvelose + beta-D-Man-(1->4)-alpha-L-Rha-(1->3)-alpha-D-Gal-diphospho-di-trans,octa-cis-undecaprenol <=> H+ + CDP + alpha-D-Tyv-(1->3)-beta-D-Man-(1->4)-alpha-L-Rha-(1->3)-alpha-D-Gal-PP-Und (rxn59034)